Organism: Homo sapiens
Source: miRTarBase
Content: experimentally tested microRNA to target interactions; genes are those of the organism named

Weak evidence from HITS-CLIP, PMID 19536157 (2):
- PANK3 (pantothenate kinase 3)
- PSME4 (proteasome activator subunit 4)

Weak evidence from HITS-CLIP, PMID 23313552 (5):
APP, MPLKIP, ZNF682, ZNF529, INTS7

Weak evidence from HITS-CLIP, PMID 23824327 (5):
- IP6K1 (inositol hexakisphosphate kinase 1)
- FMO4 (flavin containing dimethylaniline monoxygenase 4)
- PARP2 (poly(ADP-ribose) polymerase 2)
- SNTN (sentan, cilia apical structure protein)
- IRF1 (interferon regulatory factor 1)

Weak evidence from PAR-CLIP, PMID 20371350 (4):
DDIT4 KIAA0232 ZNF678 ZCCHC14

Weak evidence from PAR-CLIP, PMID 21572407 (8):
- AKIRIN2 (akirin 2)
- ACBD5 (acyl-CoA binding domain containing 5)
- TMEM101 (transmembrane protein 101)
- PPP1R14C (protein phosphatase 1 regulatory inhibitor subunit 14C)
- CLTA (clathrin light chain A)
- PHAF1 (phagophore assembly factor 1)
- TBX4 (T-box transcription factor 4)
- ZFP36L2 (ZFP36 like 2 zinc finger CCCH-type)

Weak evidence from PAR-CLIP, PMID 22012620 (5):
- CD2AP (CD2 associated protein)
- DDX17 (DEAD-box helicase 17)
- IFTAP (intraflagellar transport associated protein)
- PRPF38B (pre-mRNA processing factor 38B)
- TIPE1 (TNF alpha induced protein 8 like 1)

Weak evidence from PAR-CLIP, PMID 22100165 (6):
- CCNT2 (cyclin T2)
- KIF27 (kinesin family member 27)
- NBPF3 (NBPF member 3)
- PSTK (phosphoseryl-tRNA kinase)
- RNF20 (ring finger protein 20)
- SERPINA4 (serpin family A member 4)

Weak evidence from PAR-CLIP, PMID 23446348 (10):
- AFF1 (ALF transcription elongation factor 1)
- ATXN3 (ataxin 3)
- DNAJA1 (DnaJ heat shock protein family (Hsp40) member A1)
- PHF12 (PHD finger protein 12)
- RAD51 (RAD51 recombinase)
- RDX (radixin)
- S1PR2 (sphingosine-1-phosphate receptor 2)
- SLC35E1 (solute carrier family 35 member E1)
- TMED4 (transmembrane p24 trafficking protein 4)
- TMT1A (thiol methyltransferase 1A)

Weak evidence from PAR-CLIP, PMID 23592263 (43):
SP100, ELL2, ASPH, NAA50, TIFA, ZNF24, MORF4L2, MBD6, GRPEL2, BAK1, LYRM4, GNAS, SLC35F6, OSBP, TASOR2, SPPL2A, IPMK, TMPPE, SRRD, IL6ST, KIF5B, NFAT5, DCTN4, MMGT1, SCAMP1,
PAQR5, YOD1, HECTD1, TWF1, BMAL1, PEX26, SLC35F5, XIAP, TMEM59, COX10, TSEN34, TMEM209, FOXN3, TAB2, ACBD3, KIF5A, MAP3K4, MALT1

Weak evidence from PAR-CLIP, PMID 24398324 (3):
- HSPA1B (heat shock protein family A (Hsp70) member 1B)
- SMCR8 (SMCR8-C9orf72 complex subunit)
- ESR1 (estrogen receptor 1)

Weak evidence from PAR-CLIP, PMID 26701625 (2):
- MTX3 (metaxin 3)
- NR6A1 (nuclear receptor subfamily 6 group A member 1)

Weak evidence from PAR-CLIP, PMID 27292025 (2):
- EIF5AL1 (eukaryotic translation initiation factor 5A like 1)
- TTYH2 (tweety family member 2)

microRNA: hsa-miR-6073
